formic acid
Apis mellifera, Comparative Toxicogenomics Database, MeSH C030544

Formic acid results in increased expression of mRNA:
- PKA-C1 (PMID 22212860)
